Operon: ffh
Species: Escherichia coli K-12 MG1655
Database: RegulonDB 14.5
Location: 2746434-2747795, reverse strand
Promoter sequences: the transcription start is the capital letter

Genes in order:
1. ffh (b2610): signal recognition particle protein component

Transcription units:
- ffh, from promoter ffhp, start -58 from ffh, sequence aggtgaacgctgctccaaccgttgcataacaacaaagacgccttcatgttatactgcggcAaaatactgatgatgtgtcgc; ends at a mapped terminator. Weak evidence, PMID 19838305, 2478711.
